MNXR191537: reaction in the MetaNetX namespace

Reaction: (3S,4R)-Tetrahydrodaidzein (MNXM1132906) + NADP(+) (MNXM5) = (S)-Dihydrodaidzein (MNXM11374) + H(+) (MNXM1) + NADPH (MNXM738702)
Mass and charge balanced.
EC numbers: 1.1.1.-; 1.3.1

The same reaction in each source database:
- KEGG R13056: (S)-Dihydrodaidzein + NADPH + H+ <=> (3S,4R)-Tetrahydrodaidzein + NADP+
- MetaCyc RXN-13101: (3S,4R)-tetrahydrodaidzein + NADP+ <= (S)-dihydrodaidzein + NADPH + H+
